Biosynthesis of pactamycin in Streptomyces pactum

Organism: Streptomyces pactum (NCBI taxon 68249)
Biosynthetic class: PKS
Locus: AB303063.1
Annotation: completeness unknown, quality questionable.

Compounds
pactamycin: C28H38N4O8, 558.2690 Da; SMILES CC1=C(C(=CC=C1)O)C(=O)OC[C@]2([C@H]([C@@H]([C@]([C@@]2(C)O)([C@H](C)O)NC(=O)N(C)C)N)NC3=CC=CC(=C3)C(=O)C)O; bioactivity: antibacterial, antifungal, antiprotozoal, antiviral, cytotoxic; database ids pubchem:5289124

Genes, in cluster order
BAF92582.1 (626 aa, + strand): ATP-dependent RNA helicase. predicted role: other
pctA (BAF92583.1; 397 aa, - strand): cytochrome P450 monooxygenase. predicted role: biosynthetic, additional; domains p450
pctB (BAF92584.1; 162 aa, - strand): glutathione peroxidase
pctC (BAF92585.1; 391 aa, - strand): aminotransferase. predicted role: biosynthetic, additional; domains DegT_DnrJ_EryC1, Aminotran_1_2, Aminotran_5
pctD (BAF92586.1; 570 aa, - strand): carbamoyltransferase. predicted role: biosynthetic, additional; domains Carbam_trans_N
pctE (BAF92587.1; 367 aa, + strand): Fe-S Radical SAM oxidoreductase
pctF (BAF92588.1; 358 aa, + strand): methyltransferase
pctG (BAF92589.1; 178 aa, - strand): hypothetical protein
pctH (BAF92590.1; 216 aa, - strand): hypothetical protein
pctI (BAF92591.1; 378 aa, - strand): putative deacetylase. predicted role: biosynthetic, additional; domains PIG-L
pctJ (BAF92592.1; 661 aa, + strand): methyltransferase. predicted role: biosynthetic, additional; domains PF04055
pctK (BAF92593.1; 94 aa, + strand): acyl carrier protein. predicted role: biosynthetic, additional; domain order PP-binding
pctL (BAF92594.1; 318 aa, + strand): glycosyltransferase. predicted role: biosynthetic, additional; domains Glycos_transf_2
pctM (BAF92595.1; 562 aa, + strand): ketoacyl-ACP synthase. predicted role: biosynthetic; domain order PKS_KS(Iterative-KS)
pctN (BAF92596.1; 575 aa, + strand): methyltransferase. predicted role: biosynthetic, additional; domains PF04055
pctO (BAF92597.1; 578 aa, + strand): methyltransferase. predicted role: biosynthetic, additional; domains PF04055
pctP (BAF92598.1; 351 aa, + strand): putative NAD dependent dehydrogenase. predicted role: biosynthetic, additional
pctQ (BAF92599.1; 257 aa, - strand): hydrolase. predicted role: biosynthetic, additional; domains PF00561, Abhydrolase_6
pctR (BAF92600.1; 211 aa, + strand): phosphopantetheinyl transferase. predicted role: biosynthetic, additional
pctS (BAF92601.1; 1861 aa, - strand): iterative type I PKS. predicted role: biosynthetic; domain order PKS_KS(Hybrid-KS) - PKS_AT - PKS_DH - PKS_KR - PKS_PP
pctT (BAF92602.1; 358 aa, - strand): ketoacyl-ACP synthase. predicted role: biosynthetic; domains ksIII
pctU (BAF92603.1; 505 aa, - strand): putative AMP-forming acyl-CoA synthetase. predicted role: biosynthetic, additional; domain order AMP-binding
pctV (BAF92604.1; 444 aa, - strand): aminotransferase. predicted role: biosynthetic, additional; domain order Aminotran_3
pctW (BAF92605.1; 279 aa, + strand): putative short-chain dehydrogenase/reductase. predicted role: biosynthetic, additional; domain order PKS_KR
pctX (BAF92606.1; 226 aa, + strand): putative phosphatase. predicted role: biosynthetic, additional
BAF92607.1 (271 aa, + strand): hypothetical protein
BAF92608.1 (431 aa, + strand): integral membrane protein. predicted role: other
BAF92609.1 (312 aa, + strand): probable peptidase

References: PMID 17827660